Text mining of the figure suggests these Homo sapiens genes: MT-CO2, MT-CO1, VEGFA

Caption: Proposed pathway of prostaglandin synthesis and interaction with the cyclooxygenase pathways and VEGFA. PLA2 = phospholipase A2, PG = prostaglandin, COX= cyclooxygenase, VEGFA = vascular endothelial growth factor A.
Paper: VEGFA: Just one of multiple mechanisms for Sex-Specific Vascular Development within the testis?. Kevin M. Sargent, et al. J Endocrinol. ;227(2):R31-R50. PMC4646736, F2
Pathway figure: Proposed pathway of prostaglandin synthesis and interaction with the cyclooxygenase pathways and VEGFA
